Pathway figure: 5-HTR mediated signalling pathways: Activation of 5-HT1AR initiates several pathways including GAi/o-adenylyl cyclase-cAMP-EPAC/PKA and Ras, Raf-ERK signalling pathways
Paper: Opportunities for multiscale computational modelling of serotonergic drug effects in Alzheimer's disease. Alok Joshi, et al. Neuropharmacology. 2020 Sep 1;174:108118. PMC7322519, F1
Text mining of the figure suggests these Mus musculus genes: gs, Gs, ac, ras

Caption: Schematic diagram of 5-HTR mediated signalling pathways: Activation of 5-HT1AR initiates several pathways including Gαi/o-adenylyl cyclase-cAMP-EPAC/PKA and Ras, Raf-ERK signalling pathways. When cAMP binds to the subunits of PKA, they phosphorylate downstream proteins to regulate key cellular processes. As a result, it increases the gene transcription involved in the development of long-term memory which is regulated by CREB. Furthermore, it alters the NMDA, AMPA and GABA receptor-mediated currents and also plays an active part in modulation of voltage-gated Na+, K+ and Ca+2 ion channels. Additionally, 5-HT1R activates Akt via PI-3K-PDK pathways. It is a key protein kinase and also regulates phosphor-Ser9-GSK3β. Similarly, activation of 5-HT2R initiates PLC-DAG-PDK-PKC/IP3-ERCa+2-PKC pathways. Importantly, the activated form of PKC also regulates phosphor-Ser9-GSK3β. Also, 5-HT2R affects β-Arrestin-Akt-PP2A signalling pathway. 5-HT: 5-hydroxytryptamine; SERT: serotonin reuptake transporter; Gαi/o, Gαs, Gαq: isoforms of the α subunits of G protein-coupled receptors (GPCR); AC: adenylyl cyclase; cAMP: cyclic adenosine monophosphate; EPAC: exchange proteins activated by cAMP; PKA: protein kinase A; CREB: cAMP response element-binding protein; Raf: rapidly accelerated fibrosarcoma kinase; ERK: extracellular signal regulated kinase; PI-3K: phosphoinositide 3-kinases; PDK1: phosphoinositide-dependent kinase1; Akt (a): protein kinase B (active); β-Arr: β-arrestin; Akt (in): Protein Kinase B (inactive); PP2A: protein phosphatase 2; PLC: phospholipase C; DAG: diacylglycerol; IP3: inositol 1,4,5-trisphosphate; PIP2: phospholipid phosphatidylinositol 4,5-bisphosphate; ER: endoplasmic reticulum; PKC: protein kinase C; GSK-3: glycogen synthase kinase-3, there are two isoforms GSK-3α, GSK-3β; tau: tau protein; Aβ: beta amyloid; P: Phosphorylated. Note: Signalling pathway specific to 5-HT metabotropic receptors are shown; for detailed signalling networks, see and, and for their association with GSK, see .
